MNXR188194: tetrahydromethanopterin synthesis reaction 11

Reaction: 5-phospho-alpha-D-ribose 1-diphosphate + 7,8-dihydropterin-6-ylmethyl-1-(4-aminophenyl)-1-deoxy-D-ribitol = diphosphate + 7,8-dihydropterin-6-ylmethyl-1-(4-aminophenyl)-1-deoxy-5-[1-A-D-ribofuranosyl 5'-phosphate]-D-ribitol
Not balanced or not checked.

The same reaction in each source database:
- BiGG H4MPTS11: Diphosphate + 7,8-dihydropterin-6-ylmethyl-1-(4-aminophenyl)-1-deoxy-5-[1-A-D-ribofuranosyl 5'-phosphate]-D-ribitol = 5-Phospho-alpha-D-ribose 1-diphosphate + 7,8-dihydropterin-6-ylmethyl-1-(4-aminophenyl)-1-deoxy-D-ribitol
- ModelSEED rxn10546 (tetrahydromethanopterin synthesis reaction 11; H4MPTS11): PRPP + 7,8-dihydropterin-6-ylmethyl-1-(4-aminophenyl)-1-deoxy-D-ribitol = PPi + H+ + 7,8-dihydropterin-6-ylmethyl-1-(4-aminophenyl)-1-deoxy-5-[1-A-D-ribofuranosyl 5'-phosphate]-D-ribitol
